Pathway figure: Summary of the mechanisms by which stress-related immune alterations may precipitate depression
Paper: Stress-Related Immune Markers in Depression: Implications for Treatment. Martina M. Hughes, et al. Int J Neuropsychopharmacol. 2016 Jun;19(6):pyw001. PMC4926799, F3
Automatic matches of the figure's words to Homo sapiens gene names (unchecked): RORC, IL1B, UNK

Caption: Summary of the mechanisms by which stress-related immune alterations may precipitate depression. Stress, psychological, physical, or combinational, is thought to be a major risk factor for depression. Chronic stress is thought to impact negatively on the inflammatory response system (IRS), potentially culminating in the manifestation of depressive symptoms. Specifically, a chronic inflammatory state, as a consequence of stress, may lead to activation and further dysregulation of both the innate and adaptive immune response, further promoting an inflammatory environment. The synthesis of serotonin in the CNS is dependent upon the availability of the essential dietary amino acid tryptophan (). In this regard, the kynurenine pathway is the major metabolic pathway for tryptophan in the body, resulting in the production of kynurenine and many downstream metabolites. Indoleamine 2,3 dioxygenase (IDO) is the rate-limiting, tryptophan-degrading enzyme of the kynurenine pathway and is upregulated in response to immune activation. Specifically, IFN-γ is the most potent inducer of IDO activation. However, IFN-γ-independent mechanisms such as prostaglandin E2 or interleukin (IL)-6 in combination with TNF-α or IL-1β are also known inducers of IDO activity (; ; ). In addition to IDO, activation of the hepatic tryptophan-degrading enzyme tryptophan, 2,3 dioxygenase (TDO) in response to psychological stress, glucocorticoids, or tryptophan itself, also results in kynurenine pathway activation in the liver (). Therefore, IDO/TDO induction has been proposed as a mechanism by which stress and inflammation can precipitate depression via kynurenine pathway activation and tryptophan depletion. A chronic inflammatory state may alter serotonergic neurotransmission via the depletion of tryptophan and increased production of neurotoxic and excitotoxic mediators, which in association with chronic stress and inflammation itself, may have a negative impact on the neurotrophin system and BDNF concentrations in the brain. Stress-induced immune activation is also thought to contribute to the induction of HPA-axis hyperactivity and glucocorticoid resistance (GR), thereby inhibiting the potent antiinflammatory effects of cortisol, which, in turn, contributes further to a dysregulated inflammatory response. Stress-related immune dysregulation and subsequent alterations in monoaminergic neurotransmission, the stress response system and the neurotrophic system, alone or in combination, have a detrimental impact on normal brain functioning, potentially culminating in the manifestation of the behavioral and physiological alterations that currently characterise the depressive condition. GR mechanisms adapted from , see for review). AP, Activator protein-1; GR, glucocorticoid receptor; GRE, glucocorticoid response elements; iNOS, inducible nitric oxide synthase; NO, nitric oxide; NFκB, nuclear factor kappa B; Th, T helper cells.
